Curated chemical-gene interactions, Comparative Toxicogenomics Database
Organism: Dicentrarchus labrax

The compound results in decreased activity of protein:
- CA2 (PMID 22561108)

Compound: cypermethrin (MeSH C017160)
